Fibric Acids
Rattus norvegicus, Comparative Toxicogenomics Database, MeSH D058607

Fibric Acids results in decreased expression of:
- Apoc3 (PMID 8847480)

Interactions in context:
- [Fibric Acids results in decreased expression of APOC3] which results in decreased abundance of Triglycerides (PMID 8847480)
- Fibric Acids binds to and results in increased activity of PPARA protein (PMID 19248225)
- [Fibric Acids binds to and results in increased activity of PPARA protein] which results in decreased abundance of Triglycerides (PMID 19248225)
